Ethylmethylthiambutene (INN)
KEGG drug D12663

## Properties
  Formula: C15H19NS2
  Exact mass: 277.0959
  Mol weight: 277.45

## Efficacy
  Analgesic, Opioid receptor agonist

## Interactions
  DDI search

## Class
  Analgesic
  DG01984  Opioid analgesics

## Classification
  Drug groups > Analgesic > DG01984  Opioid analgesics
  Narcotics and psychotropics in Japan [br08308.html] > Narcotics by Control Act Article 2 Table 1 (76 substances)

## Comment
  Thiambutene derivative

## Cross-references
  CAS: 441-61-2
  PubChem: 497621076
